A compound

## Properties
- Formula: C6H10O8
- Exact mass: 210.0376
- Mol weight: 210.14

## Reactions
- this compound <=> 5-Dehydro-4-deoxy-D-glucarate + H2O (R11075, EC 4.2.1.156)

Name of this compound: L-Altarate
KEGG compound C21088
Also called: L-Talarate; (2R,3R,4S,5R)-2,3,4,5-Tetrahydroxyhexanedioate

## Cross-references
- PubChem: 310920469
